Bordbar2011_TissueSpecific-Hepatocyte_MetabolicNetwork (BioModels MODEL1111070001): Glycerophospholipid Metabolism
Organism: Homo sapiens
5 reactions and 15 genes.

1. Choline kinase, EC 2.7.1.32
   ATP + Choline => ADP + Choline phosphate + H+  (cytoplasm)
   Genes: NM_005198.3 or NM_001277.2 or NM_212469.1 or NM_152253.1

2. cardiolipin synthase, hepatocyte
   0.001 CDPdiacylglycerol, human hepatocyte + 0.001 Phosphatidylglycerol, human hepatocyte => 0.001 cardiolipin, hepatocyte + CMP + H+  (mitochondrion)

3. glycerol kinase, EC 2.7.1.30
   ATP + Glycerol => ADP + sn-Glycerol 3-phosphate + H+  (cytoplasm)
   Genes: NM_000167.3 or NM_203391.1

4. glycerol-3-phosphate dehydrogenase (NAD), EC 1.1.1.8, 1.1.1.94
   sn-Glycerol 3-phosphate + NAD+ <=> Dihydroxyacetone phosphate + H+ + NADH  (cytoplasm)
   Genes: NM_005276.2

5. Phospholipase A (phosphatidylcholine), hepatocyte
   H2O + 0.001 Phosphatidylcholine, human hepatocyte => 0.001 1-Acyl-sn-glycero-3-phosphocholine + 0.005 docosahexaenoate (C22:6, n-3) + 0.002 docosapentaenoate (C22:5, n-3) + 0.002 docosapentaenoate (C22:5, n-6) + 0.013 dodecanoate (C12:0) + 0.001 Eicosanoate (n-C20:0) + 0.003 eicosenoate (C20:1, n-9) + 0.001 eicosapentaenoate (C20:5, n-3) + 0.004 eicosatrienoate (C20:3, n-6) + 0.001 eicosatrienoate (C20:3,n-9) + 0.027 eicosatetraenoate (C20:4, n-6) + H+ + 0.355 hexadecanoate (n-C16:0) + 0.06 hexadecenoate (C16:1, n-7) + 0.001 heptadecanoate (C17:0) + 0.073 octadecanoate (n-C18:0) + 0.285 octadecenoate (C18:1, n-9) + 0.002 octadecatrienoate (C18:3, n-3) + 0.001 octadecatrienoate (C18:3, n-6) + 0.124 octadecadienoate (C18:2, n-6) + 0.002 ocosatetraenoate (C22:4, n-6) + 0.003 pentadecanoate (C15:0) + 0.034 tetradecanoate (C14:0) + 0.001 tetradecenoate (C14:1, n-7)  (cytoplasm)
   Genes: NM_178034.2 or NM_030821.3 or NM_003560.2 or NM_001004426.1 or NM_024420.1 or NM_003706.1 or NM_213600.2 or NM_001080490.1

Genes: NM_005198.3, NM_001277.2, NM_212469.1, NM_152253.1, NM_005276.2, NM_000167.3, NM_203391.1, NM_178034.2, NM_030821.3, NM_003560.2, NM_001004426.1, NM_024420.1, NM_003706.1, NM_213600.2, NM_001080490.1